iCstr1197FB23 (BioModels MODEL2304270003): Styrene degradation
Organism: Corynebacterium striatum
1 reaction and 1 gene.

1. Aldehyde dehydrogenase (phenylacetaldehyde, NAD) (ALDD19xr), EC 1.2.1.39, 1.2.1.5
   H2O + NAD+ + Phenylacetaldehyde <=> 2 H+ + NADH + Phenylacetic acid  (default)
   Genes: I6J27_04585
   Rhea 21392, 21393; KEGG R02536; MetaNetX MNXR95743